Chz1p/Htz1p/Htb1p complex
Organism: Saccharomyces cerevisiae S288C
Source: CYC2008 curated catalogue

Subunits:
1. CHZ1
2. HTB1
3. HTZ1

Method: Affinity Capture-Western,Affinity Capture-MS
References: PMID 17289584